Smallbone2013 - Yeast metabolic model with linlog rate law (BioModels BIOMD0000000471): Porphyrin and chlorophyll metabolism
Organism: Saccharomyces cerevisiae S288C
1 reaction.
The model assigns no subsystems; reactions are grouped by the KEGG pathway of their KEGG reaction, so a group may be only a fragment of its pathway.

1. glutamyl-tRNA synthetase (r_0479)
   ATP + L-glutamate + tRNA(Glu) ⇌ AMP + diphosphate + Glu-tRNA(Glu)  (cell)